subglutinol A biosynthetic gene cluster (FunBGCs FBGC00203)

Organism: Metarhizium anisopliae E6
Core enzymes: NR-PKS, TC (Pyr4), PT (UbiA), PPPS

Genes, in cluster order
- dpmaF (MANI_006343; KFG81918.1): FAD-linked oxidoreductase DpmaF
- dpmaE: FAD-dependent monooxygenase DpmaE
- dpmaD (MANI_006355; KFG81919.1): geranylgeranyl pyrophosphate synthase DpmaD
- dpmaC: UbiA-like prenyltransferase DpmaC
- dpmaB (MANI_006367; KFG81920.1): terpene cyclase DpmaB
- dpmaA (MANI_006324; KFG81921.1): polyketide synthase DpmaA

References: PMID 32286350, doi:10.1038/s41467-020-15664-4